Reaction: all-trans-retinal (MNXM1364167) + (2E,4E,6E)-2,6-dimethylocta-2,4,6-trienedial (MNXM733926) = O2 (MNXM735438) + all-trans-8'-apo-beta-carotenal (MNXM736197)
Mass and charge balanced.

The same reaction in each source database:
- KEGG: all-trans-8'-Apo-beta-carotenal + Oxygen <=> Retinal + (2E,4E,6E)-2,6-Dimethylocta-2,4,6-trienedial
- MetaCyc: 8'-apo-beta-carotenal + dioxygen => all-trans-retinal + (2E,4E,6E)-2,6-dimethylocta-2,4,6-trienedial
- Rhea: all-trans-8'-apo-beta-carotenal + O2 = (2E,4E,6E)-2,6-dimethylocta-2,4,6-trienedial + all-trans-retinal
- ModelSEED: O2 + all-trans-8'-Apo-beta-carotenal = Retinal + (2E,4E,6E)-2,6-Dimethylocta-2,4,6-trienedial

Names: all-trans-8'-apo-beta-carotenal:oxygen 15,15'-oxidoreductase (bond-cleaving); 8'-apo-beta-carotenal 15,15'-oxygenase; ACO; Diox1; R09601; all-trans-8'-apo-beta-carotenal 15,15'-oxygenase
EC numbers: 1.13.11.75 (all-trans-8'-apo-beta-carotenal 15,15'-oxygenase); 1.14.99.41 (Transferred entry: 1.13.11.75)
Source identifiers: KEGG R09601, MetaCyc RXN-11783, Rhea 26385, ModelSEED rxn16443
MetaNetX MNXR150578
